RYR1 (ryanodine receptor 1 (skeletal))
Signalling relations curated in SPIKE. Organism: Homo sapiens.

- Interacts with: NCK1 [PMID 17474147]; PLCG1 [PMID 17474147]; GRB2 [PMID 17474147]; FKBP1A [PMID 11171121]